Pathway figure: Biosynthetic pathway of acylphloroglucinols newly identified in strawberry fruit (F
Paper: Answering biological questions by analysis of the strawberry metabolome. Annika Haugeneder, et al. Metabolomics. 2018;14(11):145. PMC6394451, F1

Caption: Biosynthetic pathway of acylphloroglucinols newly identified in strawberry fruit (F. x. ananassa) (Song et al. , )
